Drug: Lutetium (177Lu) oxodotreotide (INN)
KEGG drug D11033
Also called: Lutetium (177Lu) dotatate; Lutathera (TN)

Properties
  Formula: C65H86N14O19S2. Lu. H
  Exact mass: 1608.5151
  Mol weight: 1607.57

Efficacy
  Antineoplastic

Diseases
  Gastroenteropancreatic neuroendocrine tumors (somatostatin receptor-positive)

Targets
  SSTR2

Pathways of the targets
  cAMP signaling pathway (hsa04024)
  Neuroactive ligand-receptor interaction (hsa04080)
  Growth hormone synthesis, secretion and action (hsa04935)
  Gastric acid secretion (hsa04971)

Interactions
  DDI search

Classification
  Anatomical Therapeutic Chemical (ATC) classification > V VARIOUS > V10 THERAPEUTIC RADIOPHARMACEUTICALS > V10X OTHER THERAPEUTIC RADIOPHARMACEUTICALS > V10XX Various therapeutic radiopharmaceuticals > V10XX04 Lutetium (177Lu) oxodotreotide
  Therapeutic category of drugs in Japan > 4  Agents affecting cellular function > 42  Antineoplastics > 429  Miscellaneous > 4291  Other Antitumors
  Target-based classification of drugs > G Protein-coupled receptors > Rhodopsin family > Somatostatin > SSTR2
  New drug approvals in the USA [br08319.html] > New molecular entities and new therapeutic biological products
  New drug approvals in Europe [br08329.html] > European public assessment reports (EPAR) authorised medicine
  New drug approvals in Japan [br08318.html] > Drugs with new active ingredients
  New drug approvals in the USA, Europe and Japan [br08328.html] > Approval dates by FDA, EMA and PMDA
  Pharmacogenomic biomarkers [br08341.html] > Somatic variations in targeted cancer therapies

Comment
  Treatment of somatostatin receptor-positive gastroenteropancreatic neuroendocrine tumors (GEP-NET)
  Therapeutic category: 4291
  ATC code: V10XX04
  Product: D11033<JP/US>

Cross-references
  CAS: 437608-50-9
  PubChem: 350078352
